Text mining of the figure suggests these Homo sapiens genes: GRN, ATR, TSC2, PTEN
Text mining of the figure suggests these Mus musculus genes: Grn, ci, Atr, fa, nd, Tsc2, Pten

Caption: Gene expression for a subset of genes in the p53 signaling pathway is enhanced by lysine-specific demethylase1 (LSD1) depletion. p53 pathway is adapted from KEGG database. Upregulated genes are labeled in red, and downregulated genes are labeled in green.
Paper: Identification of downstream metastasis-associated target genes regulated by LSD1 in colon cancer cells. Jiang Chen, et al. Oncotarget. 2017 Mar 21;8(12):19609-19630. PMC5386709, F7
Pathway figure: Identification of downstream metastasis-associated target genes regulated by LSD1 in colon cancer cells
